MNXR159255: 2-lysophosphatidylcholine O-acyl transferase (20:5(5Z,8Z,11Z,14Z,17Z)/16:0)

Reaction: 1-20:5(5Z,8Z,11Z,14Z,17Z)-2-lysophosphatidylcholine (MNXM1091654) + hexadecanoyl-CoA (MNXM1106160) = Phosphatidylcholine(20:5(5Z,8Z,11Z,14Z,17Z)/16:0) (MNXM1093794) + CoA (MNXM727276)
Not balanced or not checked.
Compounds:
- 1-20:5(5Z,8Z,11Z,14Z,17Z)-2-lysophosphatidylcholine (MNXM1091654; biggM:1agpc205)
- hexadecanoyl-CoA (MNXM1106160; chebi:57379), C37H62N7O17P3S, charge -4, SMILES CCCCCCCCCCCCCCCC(=O)SCCNC(=O)CCNC(=O)[C@H](O)C(C)(C)COP(=O)([O-])OP(=O)([O-])OC[C@H]1O[C@@H](N2C=NC3=C2N=CN=C3N)[C@H](O)[C@@H]1OP(=O)([O-])[O-]
- Phosphatidylcholine(20:5(5Z,8Z,11Z,14Z,17Z)/16:0) (MNXM1093794; biggM:pc205n3160)
- CoA (MNXM727276; chebi:57287), C21H32N7O16P3S, charge -4, SMILES CC(C)(COP(=O)([O-])OP(=O)([O-])OC[C@H]1O[C@@H](N2C=NC3=C2N=CN=C3N)[C@H](O)[C@@H]1OP(=O)([O-])[O-])[C@@H](O)C(=O)NCCC(=O)NCCS

The same reaction in each source database:
- BiGG LPCAT_EPA_PALM_sn2_c (2-lysophosphatidylcholine O-acyl transferase (20:5(5Z,8Z,11Z,14Z,17Z)/16:0)): Coenzyme A + Phosphatidylcholine(20:5(5Z,8Z,11Z,14Z,17Z)/16:0) = Palmitoyl-CoA (n-C16:0CoA) + 1-20:5(5Z,8Z,11Z,14Z,17Z)-2-lysophosphatidylcholine
